Activated, presynaptic neuron 1 leads to Activation, Glutamate-gated chloride channels
Key event relationship 3086, AOP-Wiki
Upstream event: Activated, presynaptic neuron 1
Downstream event: Activation, Glutamate-gated chloride channels

Part of:
- Neuron defect induced early behavioral change (AOP 471)